MNXR187102: reaction in the MetaNetX namespace

Reaction: 8-methylthiooctanonitrile oxide (MNXM1105008) + Flavin (MNXM729101) + H2O (WATER) = (E)-8-(methylsulfanyl)octanal oxime (MNXM3521) + Reduced flavin (MNXM728242) + O2 (MNXM735438)
Not balanced or not checked.
Compounds:
- 8-methylthiooctanonitrile oxide (MNXM1105008; seedM:cpd23401), C9H19NO2S, charge 0, SMILES CSCCCCCCCC[N+](=O)[O-]
- Flavin (MNXM729101; seedM:cpd11630), C12H9N4O2*, charge 0, SMILES [*]N1C2=CC(C)=C(C)C=C2N=C2C(=O)NC(=O)N=C21
- H2O (WATER; mnx:WATER), H2O, charge 0, SMILES [H]O[H]
- (E)-8-(methylsulfanyl)octanal oxime (MNXM3521; chebi:134684), C9H19NOS, charge 0, SMILES CSCCCCCCC/C=N/O
- Reduced flavin (MNXM728242; seedM:cpd21035), C12H11N4O2*, charge 0, SMILES [*]N1C2=CC(C)=C(C)C=C2NC2C(=O)NC(=O)N=C21
- O2 (MNXM735438; chebi:15379), O2, charge 0, SMILES O=O

The same reaction in each source database:
- ModelSEED rxn46836: O2 + 8-Methylthiooctanaldoxime + Reduced flavin = H2O + 2 H+ + Flavin + 8-methylthiooctanonitrile oxide
